1-16:0-2-18:3-phosphatidylcholine (cpd25068) in ModelSEED biochemistry

formula C42H78NO8P, charge 0, mass 755.0; SMILES CC/C=C\C/C=C\C/C=C\CCCCCCCC(=O)O[C@H](COC(=O)CCCCCCCCCCCCCCC)COP(=O)([O-])OCC[N+](C)(C)C; InChIKey JMAYDGBZRHQJAT-QWFQJEORSA-N

Synonyms: (2R)-3-(hexadecanoyloxy)-2-[(9Z,12Z,15Z)-octadeca-9,12,15-trienoyloxy]propyl 2-(trimethylammonio)ethyl phosphate; 1-hexadecanoyl-2-(9Z,12Z,15Z-octadecatrienoyl)-sn-glycero-3-phosphocholine; 1-palmitoyl-2-(alpha-linolenoyl)-sn-glycero-3-phosphocholine; 1-palmitoyl-2-alpha-linolenoyl-phosphatidylcholine; 16:0-18:3-PC; PC(16:0/18:3(9Z,12Z,15Z)); phosphatidylcholine (1-16:0-2-18:3)

MetaCyc CPD-8159; ChEBI 84789

Formed in:
- H2O [inside] + ATP [inside] + 1-16:0-2-18:3-phosphatidylcholine [inside] => ADP [inside] + Phosphate [inside] + H+ [inside] + 1-16:0-2-18:3-phosphatidylcholine [outside] (rxn18223, EC 3.6.3.1)
- 1-16:0-2-18:2-phosphatidylcholine <=> 2 H+ + 1-16:0-2-18:3-phosphatidylcholine (rxn22857)
- O2 + 2 H+ + 1-16:0-2-18:2-phosphatidylcholine + 2 FERROCYTOCHROME-B5 <=> 2 H2O + 1-16:0-2-18:3-phosphatidylcholine + 2 FERRICYTOCHROME-B5 (rxn47168)
Consumed in:
- Cholesterol + 1-16:0-2-18:3-phosphatidylcholine <=> 1-Palmitoylglycerophosphocholine + 18:3 cholesteryl ester (rxn53518)